EC 5.4.99.17: squalene-hopene cyclase (BRENDA) (part 1 of 4)
Reaction: squalene + H2O = hopan-22-ol
Class: Isomerases > Intramolecular transferases > Transferring other groups
Synonyms: AacSHC, cyclase, squalene-hopanoid, SHC, SHC1, SHC2, Spterp25, squalene hopene cyclase, squalene-hopene cyclase, ZmoSHC1, ZmSHC1
BRENDA pathways: cholesterol biosynthesis
KEGG pathways: Biosynthesis of secondary metabolites; Sesquiterpenoid and triterpenoid biosynthesis; Steroid biosynthesis
MetaCyc pathways: diploterol biosynthesis; hopanoid biosynthesis (bacteria); lanosterol biosynthesis

Protein in Alicyclobacillus acidocaldarius: studied in [Ceruti 2001, Dang 2000, Feil 1996, Full 2001, Full 2000, Hoshino 2000, Hoshino 2002, Milla 2002, Ochs 1990, Sato 1999a, Sato 1999b, Sato 2002, Seckler 1986, Zheng 1998, Sato 2004, Reinert 2004, Cravotto 2004, Rocco 2003, Ceruti 2005, Nakano 2004, Tanaka 2005, Morikubo 2006, Tanaka 2006, Hoshino 2009, Ermondi 2008]; studied in [Cheng 2009, Seitz 2013, Hammer 2013, Yonemura 2012, Bastian 2017, Kaneko 2018, Steudle 2015, Takahashi 2018, Cheng 2016]; shc (P33247) [Wendt 1999, Lenhart 2003, Schwab 2008, Siedenburg 2013, Hammer 2015]; shc (P33247) (formerly Bacillus acidocaldarius; shc (P33247): formerly Bacillus acidocaldarius, gene shc) [Siedenburg 2011]
Reaction and mechanism in Alicyclobacillus acidocaldarius: squalene = hop-22(29)-ene (catalytic mechanism, the initial reaction catalyzed is the protonation of the terminal double bond of squalene. The conserved DXDD motif of SHCs is essential for this protonation reaction. In Alicyclobacillus acidocaldarius SHC, Asp376 of this motif is hydrogen bonded to His451, and an additional hydrogen bond exists to an ordered water molecule, which connects D376 to the hydroxyl group of the Y495 side chain and thus further enhances its acidity. The carboxyl groups of Asp374 and Asp377 accommodate the positive charge of the D376-H451 pair prior to proton transfer. After proton transfer to the 2,3-double bond of squalene, the D376-H451 pair loses its charge, leaving the remaining negative charge on the D374-D377 pair for stabilization of the initial cationic intermediates (24, 101). Reprotonation of D376 occurs through a water molecule bound to Y495-OH, which can transfer protons from disordered water in the solvent-accessible upper cavity of SHC) [Siedenburg 2011]; squalene = hop-22(29)-ene (overall mechanism of the polycyclization reaction of SHCs and structures of squalene cyclization products, overview) [Siedenburg 2011]; squalene = hop-22(29)-ene (catalytic mechanism, overview) [Hammer 2013]
Natural substrates and products in Alicyclobacillus acidocaldarius: squalene -> hop-22(29)-ene [Sato 2004, Cheng 2009, Siedenburg 2011, Siedenburg 2013, Seitz 2013, Hammer 2013, Bastian 2017, Kaneko 2018, Steudle 2015, Takahashi 2018, Hammer 2015, Cheng 2016]; product pattern of alternative substrates, overview [Siedenburg 2011]; no activity with citronellal or isopulegol (2-isopropenyl-5-methyl-cyclohexanol) [Siedenburg 2013]; citronellal -> isopulegol (product: i.e. 2-isopropenyl-5-methyl-cyclohexanol) [Seitz 2013]; squalene + H2O -> hopan-22-ol [Bastian 2017, Kaneko 2018, Steudle 2015, Takahashi 2018, Hammer 2015, Cheng 2016]
Substrates and products in Alicyclobacillus acidocaldarius: squalene -> hop-22(29)-ene [Dang 2000, Full 2001, Hoshino 2000, Hoshino 2002, Milla 2002, Sato 1999a, Sato 1999b, Sato 2002, Morikubo 2006, Schwab 2008, Hoshino 2009, Ermondi 2008]; mutations lead to altered product pattern [Full 2001, Full 2000, Hoshino 2000, Sato 2002]; overview of cyclization products of wild type and mutant enzymes [Hoshino 2002, Sato 1999a]; squalene -> hop-22(29)-ene (products are formed in a molar ratio of hopene:hopanol, 5:1) [Seckler 1986]; squalene -> hop-22(29)-ene (two types of water molecules ("front water" and "back waters") are involved around the deprotonation site. The two residues of Gln262 and Pro263 probably work to keep away the isopropyl group of the hopanyl cation intermediate from the "front water molecule", that is, to place the "front water" in a favorable position, leading to the minimal production of by-products, i.e., hopanol and hop-21(22)-ene. The five residues of Thr41, Glu45, Glu93, Arg127 and Trp133, by which the hydrogen-bonded network incorporating the "back waters" is constructed, increase the polarization of the "front water" to facilitate proton elimination from the isopropyl moiety of the hopanyl cation, leading to the normal product, hop-22(29)-ene) [Sato 2004]; squalene -> ? [Cravotto 2004]; squalene -> hopene [Rocco 2003, Ceruti 2005]; (3S)-2,3-oxidosqualene -> lanosterol [Ceruti 2005]; (E,E,E,E)-2,6,10,14,19,23-hexamethyltetracosa-2,6,10,14,18,22-hexaene -> 8-(4,8-Dimethyl-nona-3,7-dienyl)-1,1,4a,8a-tetramethyl-7-methylene-tetradecahydro-phenanthrene (product: low conversion, NMR spectroscopic analysis) [Nakano 2004]; (E,E,E,E)-2,6,10,15,18,23-hexamethyltetracosa-2,6,10,14,18,22-hexaene -> 1,1,4a,10a,10b-Pentamethyl-8-methylene-7-(4-methyl-pent-3-enyl)-octadecahydro-chrysene (product: one of the three major products, NMR spectroscopic analysis) [Nakano 2004]; (E,E,E,E)-2,6,10,15,18,23-hexamethyltetracosa-2,6,10,14,18,22-hexaene -> 1,1,4a,6a,8,10a-Hexamethyl-7-(4-methyl-pent-3-enyl)-1,2,3,4,4a,4b,5,6,6a,7,8,9,10,10a,12,12a-hexadecahydro-chrysene (product: one of the three major products, NMR spectroscopic analysis) [Nakano 2004]; (E,E,E,E)-2,6,10,15,18,23-hexamethyltetracosa-2,6,10,14,18,22-hexaene -> 1,1,4a,8,10a,10b-Hexamethyl-7-(4-methyl-pent-3-enyl)-1,2,3,4,4a,4b,5,6,8,9,10,10a,10b,11,12,12a-hexadecahydro-chrysene (product: one of the three major products, NMR spectroscopic analysis) [Nakano 2004]; (E,E,E,E)-2,6,10,15,18,23-hexamethyltetracosa-2,6,10,14,18,22-hexaene -> 2,4a,4b,7,7,10a-Hexamethyl-1-(4-methyl-pent-3-enyl)-octadecahydro-chrysen-2-ol (product: minor product, NMR spectroscopic analysis) [Nakano 2004]
Substrates and products in Alicyclobacillus acidocaldarius: (E,E,E,E)-2,6,10,15,18,23-hexamethyltetracosa-2,6,10,14,18,22-hexaene -> 2-(3a,5a,5b,8,8,11a-Hexamethyl-icosahydro-cyclopenta[a]chrysen-3-yl)-propan-2-ol (product: minor product, NMR spectroscopic analysis) [Nakano 2004]; (E,E,E,E)-2,6,10,15,18,23-hexamethyltetracosa-2,6,10,14,18,22-hexaene -> alpha-3-Isopropenyl-3a,5a,5b,8,8,11a-hexamethyl-icosahydro-cyclopenta[a]chrysene (product: minor product, NMR spectroscopic analysis) [Nakano 2004]; (E,E,E,E)-2,6,10,15,18,23-hexamethyltetracosa-2,6,10,14,18,22-hexaene -> beta-3-Isopropenyl-3a,5a,5b,8,8,11a-hexamethyl-icosahydro-cyclopenta[a]chrysene (product: minor product, NMR spectroscopic analysis) [Nakano 2004]; (E,E,E,E)-2,6,10,15,23-pentamethyltetracosa-2,6,10,14,18,22-hexaene -> 2-(5a,5b,8,8,11a-Pentamethyl-icosahydro-cyclopenta[a]chrysen-3-yl)-propan-2-ol (product: one of the three major products, yield 19.8%, NMR spectroscopic analysis) [Nakano 2004]; (E,E,E,E)-2,6,10,15,23-pentamethyltetracosa-2,6,10,14,18,22-hexaene -> 3-Isopropenyl-5a,5b,8,8,11a-pentamethyl-icosahydro-cyclopenta[a]chrysene (product: one of the three major products, yield 29.4%, NMR spectroscopic analysis) [Nakano 2004]; (E,E,E,E)-2,6,10,15,23-pentamethyltetracosa-2,6,10,14,18,22-hexaene -> 3-Isopropenyl-5a,5b,8,8,13b-pentamethyl-icosahydro-cyclopenta[a]chrysene (product: one of the three major products, yield 34.8%, NMR spectroscopic analysis) [Nakano 2004]; (E,E,E,E)-2,6,11,14,19,23-hexamethyltetracosa-2,6,10,14,18,22-hexaene: no detectable enzymatic activity [Nakano 2004]; 3-(farnesyldimethylallyl)indole -> ? (product: conversion into a 2:1 mixture of a tetracyclic and a pentacyclic product) [Tanaka 2005]; no enzymatic cyclization of 3-(geranylgeranyl)indole [Tanaka 2005]; 2-(farnesyldimethylallyl)pyrrole -> ? (product: product is a 10:1 mixture of a tricyclic and a bicyclic unnatural polyprenoid) [Tanaka 2006]; no substrate: 2-(geranylgeranyl)pyrrole [Tanaka 2006]; C33 polyprene -> ? (the enzymatic products consist of mono-, bi-, tri-, tetra- and pentacyclic skeletons, however, hexacyclic products are not generated) [Cheng 2009]; substrate specificity, overview [Siedenburg 2011]; the enzyme also catalyzes 2,3-oxidosqualene cyclization, but no tetrahymanol formation. Substrate specificity, detailed overview [Siedenburg 2011]; citronellal -> isopulegol (activity of mutant Y420C, not of the wild-type enzyme; product: i.e. 2-isopropenyl-5-methyl-cyclohexanol) [Siedenburg 2013]; (6E)-3,7,11-trimethyldodeca-1,6,10-trien-3-ol -> (-)-caparrapioxide + (-)-8-epi-caparrapioxide [Seitz 2013]
Substrates and products in Alicyclobacillus acidocaldarius: farnesylacetone -> sclareoloxide [Seitz 2013]; geranylacetone -> (8aS)-2,5,5,8a-tetramethyl-4a,5,6,7,8,8a-hexahydro-4H-chromene [Seitz 2013]; homofarnesoic acid -> sclareolide [Seitz 2013]; homofarnesol -> ambroxan [Seitz 2013]; no activity with linalool and pseudoionone [Seitz 2013]; squalene -> hop-22(29)-ene + hopanol (the enzyme catalyzes cyclization of the linear triterpenoid squalene to hopene and hopanol by the class II mechanism) [Seitz 2013]; the enzyme shows substrate diversity for polycyclization reactions, since squalene-hopene cyclases specifically address and protonate terminal double bonds of linear terpenoids, molecules with functional groups like carboxylic acids or amides can be used as substrates, overview. It is active with squalene, a C-35 squalene analogue substrate, farnesol, and geranyl geraniol, but not with geraniol, products overview [Hammer 2013]; squalene -> hop-22(29)-ene (product: hopanol is also formed) [Hammer 2013]; (6E,10E)-2,6,10-trimethyldodeca-2,6,10-triene -> (4aR,5S,8aS)-1,1,4a,5,6-pentamethyl-1,2,3,4,4a,5,8,8a-octahydronaphthalene + (4aR,5S,8aS)-1,1,4a,5-tetramethyl-6-methylidenedecahydronaphthalene + (1R,2R,4aS,8aS)-1,2,5,5,8a-pentamethyldecahydronaphthalen-2-ol + (1R,2S,4aS,8aS)-1,2,5,5,8a-pentamethyldecahydronaphthalen-2-ol + (4aS,8aS)-4,4,7,8,8a-pentamethyl-1,2,3,4,4a,5,6,8a-octahydronaphthalene + (3S,4aS,8aS)-3,4,4,8,8a-pentamethyl-1,2,3,4,4a,5,6,8a-octahydronaphthalene (via bicyclic C8-cation) [Yonemura 2012]; 2-((2E,6E)-3,7,11-trimethyldodeca-2,6,10-trienyl)phenol + H2O -> (3S,4aR,6aR,12aR,12bS)-4,4,6a,12b-tetramethyl-1,3,4,4a,5,6,6a,12,12a,12b-decahydro-2H-benzo[a]xanthen-3-ol + 2 H+ [Yonemura 2012]; 2-((2E,6E)-9-(3,3-dimethyloxiran-2-yl)-3,7-dimethylnona-2,6-dienyl)phenol -> (4aS,6aR,12aR,12bS)-4,4,6a,12b-tetramethyl-1,3,4,4a,5,6,6a,12,12a,12b-decahydro-2H-benzo[a]xanthene + 2-[[(1S,4aS,8aS)-2,5,5,8a-tetramethyl-1,4,4a,5,6,7,8,8a-octahydronaphthalen-1-yl]methyl]phenol + 2-[[(1S,4aS,8aS)-5,5,8a-trimethyl-2-methylidenedecahydronaphthalen-1-yl]methyl]phenol [Yonemura 2012]; BE-40644 -> ? [Yonemura 2012]; farnesol -> drimenol + albicanol + driman-8,11-diol + [(1S,2R,8aS)-2,5,5,8a-tetramethyl-2-[[(2E,6E)-3,7,11-trimethyldodeca-2,6,10-trien-1-yl]oxy]decahydronaphthalen-1-yl]methanol (product: drimane-type sequiterpenes) [Yonemura 2012]; hongoquercin A -> ? [Yonemura 2012]; hongoquercin B -> ? [Yonemura 2012]; enzyme substrate specificity in polycyclization reactions, overview [Yonemura 2012]
Substrates and products in Alicyclobacillus acidocaldarius: squalene -> hop-22(29)-ene (product: the enzyme from Alicyclobacillus acidocaldarius yields pentacyclic hopene and hopanol (diplopterol) via a hopanyl cation from squalene) [Yonemura 2012]; (R)-citronellal + H2O -> (-)-isopulegol + (+)-neoiso-isopulegol [Bastian 2017]; (S)-citronellal + H2O -> (+)-isopulegol [Bastian 2017]; (23E)-hydroxysqualene -> rac-(2R)-2-((3aS,5aR,5bR,7aS,11aS,11bR)-5a,5b,8,8,11a,13b-hexamethylicosahydro-1H-cyclopenta[a]chrysen-3-yl)propanal + rac-(2R)-2-((3aR,5aS,5bS,7aR,11aR,11bS)-5a,5b,8,8,11a,13b-hexamethylicosahydro-1H-cyclopenta[a]chrysen-3-yl)propanal + rac-2-((3aR,5aS,5bS,7aR,11aR,11bS)-5a,5b,8,8,11a,13b-hexamethylicosahydro-1H-cyclopenta[a]chrysen-3-yl)prop-2-en-1-ol [Kaneko 2018]; (23E)-methylsqualene -> rac-(5R,9S,10R,13R,14R,17S)-4,4,10,13,14-pentamethyl-17-((E)-6-methyloct-5-en-2-yl)-2,3,4,5,6,9,10,11,12,13,14,15,16,17-tetradecahydro-1H-cyclopenta[a]phenanthrene + rac-(5R,8S,9S,10R,13S,14S)-4,4,8,10,14-pentamethyl-17-((E)-6-methylocta-1,5-dien-2-yl)hexadecahydro-1H-cyclopenta[a]phenanthrene + rac-(3aR,5aS,5bS,7aR,11aR,11bS,13aS)-3-(but-1-en-2-yl)-5a,5b,8,8,11a,13b-hexamethylicosahydro-1H-cyclopenta[a]chrysene + rac-2-((3aR,5aS,5bS,7aR,11aR,11bS,13aS)-5a,5b,8,8,11a,13b-hexamethylicosahydro-1H-cyclopenta[a]chrysen-3-yl)butan-2-ol [Kaneko 2018]; (23Z)-hydroxysqualene -> rac-(2R)-2-((3aS,5aR,5bR,7aS,11aS,11bR)-5a,5b,8,8,11a,13b-hexamethylicosahydro-1H-cyclopenta[a]chrysen-3-yl)propanal + rac-(2R)-2-((3aR,5aS,5bS,7aR,11aR,11bS)-5a,5b,8,8,11a,13b-hexamethylicosahydro-1H-cyclopenta[a]chrysen-3-yl)propanal + rac-2-((3aR,5aS,5bS,7aR,11aR,11bS)-5a,5b,8,8,11a,13b-hexamethylicosahydro-1H-cyclopenta[a]chrysen-3-yl)prop-2-en-1-ol + ((9beta,10alpha,13xi,20xi)-20,26-epoxydammar-24-ene) [Kaneko 2018]; (23Z)-methylsqualene -> (23Z)-methylsqualene + rac-(3aR,5aS,5bS,7aR,11aR,11bS,13aS)-3-(but-1-en-2-yl)-5a,5b,8,8,11a,13b-hexamethylicosahydro-1H-cyclopenta[a]chrysene + rac-(3aR,5aS,5bS,7aR,11aR,11bS)-3-((E)-but-2-en-2-yl)-5a,5b,8,8,11a,13b-hexamethylicosahydro-1H-cyclopenta[a]chrysene [Kaneko 2018]; (2E)-methylsqualene -> rac-(3aR,5aS,5bS,7aR,11aR,11bS,13aS)-8-ethyl-5a,5b,8,11a,13b-pentamethyl-3-(prop-1-en-2-yl)icosahydro-1H-cyclopenta[a]chrysene [Kaneko 2018]; 10-ethylsqualene -> (2R)-2-[(7E,11E)-3-ethyl-8,12,16-trimethylheptadeca-7,11,15-trien-1-yl]-1,1-dimethyl-3-methylidenecyclohexane + (3R,5aR,9aS)-3-[(5Z)-6,10-dimethylundeca-5,9-dien-2-yl]-3-ethyl-6,6,9a-trimethyl-2,3,5,5a,6,7,8,9,9a,9b-decahydro-1H-cyclopenta[a]naphthalene + (4aS,5R,8aR)-6-ethylidene-1,1,4a-trimethyl-5-[(3E,7E)-4,8,12-trimethyltrideca-3,7,11-trien-1-yl]decahydronaphthalene + (4aR,5S,8aR)-6-ethyl-1,1,4a-trimethyl-5-[(3E,7E)-4,8,12-trimethyltrideca-3,7,11-trien-1-yl]decahydronaphthalene + (2R)-2-[(3E,7E,11E)-3-ethyl-8,12,16-trimethylheptadeca-3,7,11,15-tetraen-1-yl]-1,3,3-trimethylcyclohexanol [Takahashi 2018]
Substrates and products in Alicyclobacillus acidocaldarius: 15-ethylsqualene -> (2R)-2-[(3E,11E)-8-ethyl-3,12,16-trimethylheptadeca-3,7,11,15-tetraen-1-yl]-1,1-dimethyl-3-methylidenecyclohexane + (4aS,5S,8aR)-5-[(7E)-4-ethyl-8,12-dimethyltrideca-3,7,11-trien-1-yl]-1,1,4a-trimethyl-6-methylidenedecahydronaphthalene + (4aS,5S,8aR)-5-[(7E)-4-ethyl-8,12-dimethyltrideca-3,7,11-trien-1-yl]-1,1,4a,6-tetramethyl-1,2,3,4,4a,5,8,8a-octahydronaphthalene + (2R)-2-[(3E,11E)-8-ethyl-3,12,16-trimethylheptadeca-3,7,11,15-tetraen-1-yl]-1,3,3-trimethylcyclohexanol [Takahashi 2018]; 19-ethylsqualene -> (2R)-2-[(3E,7E,11E)-12-ethyl-3,8,16-trimethylheptadeca-3,7,11,15-tetraen-1-yl]-1,1-dimethyl-3-methylidenecyclohexane + (6R)-6-[(3E,7E,11E)-12-ethyl-3,8,16-trimethylheptadeca-3,7,11,15-tetraen-1-yl]-1,5,6-trimethylcyclohexene + (4aS,5S,8aR)-5-[(3E,7E)-8-ethyl-4,12-dimethyltrideca-3,7,11-trien-1-yl]-1,1,4a-trimethyl-6-methylidenedecahydronaphthalene + (5R,8R,9R,10S,14S)-4,4,8,10,14-pentamethyl-17-(7-methyloct-6-en-3-yl)-2,3,4,5,6,7,8,9,10,11,12,14,15,16-tetradecahydro-1H-cyclopenta[a]phenanthrene + (4aS,5S,8aR)-5-[(3E,7E)-9-ethyl-4,12-dimethyltrideca-3,7,11-trien-1-yl]-1,1,4a,6-tetramethyl-1,2,3,4,4a,5,8,8a-octahydronaphthalene + (3S,3aS,5aR,5bR,7aR,11aS,11bS,13aR,13bS)-13b-ethyl-5a,5b,8,8,11a-pentamethyl-3-(prop-1-en-2-yl)icosahydro-1H-cyclopenta[a]chrysene [Takahashi 2018]; no activity with 6-ethylsqualene [Takahashi 2018]; (S)-6,7-epoxygeraniol + H2O -> (1S,3R)-3-(hydroxymethyl)-2,2-dimethyl-4-methylidenecyclohexan-1-ol (0.57% conversion with high enzyme concentrations) [Hammer 2015]; (S)-citronellal + H2O -> (-)-iso-isopulegol (0.59% conversion with high enzyme concentrations) [Hammer 2015]; geraniol + H2O -> gamma-cyclogeraniol + cyclogeraniol hydrate (0.4% conversion with high enzyme concentrations) [Hammer 2015]; geranylfarnesol -> ? [Cheng 2016]; geranylfarnesyl acetate -> ? [Cheng 2016]
Activators (+) in Alicyclobacillus acidocaldarius: sodium taurodeoxycholate (1.5fold activation at 0.16%) [Ochs 1990]
Inhibitors (-) in Alicyclobacillus acidocaldarius: vinyl sulfide and ketene dithioacetal derivates of truncated 2,3-ocidosqualene interact with active site of the enzyme [Ceruti 2001]; sulfur-substituted oxidosqualene analogues serve as inhibitors [Hoshino 2002]; N,N-dimethyldodecylamine N-oxide (forms a complex with the enzyme) [Hoshino 2002]; 3-carboxy-4-nitrophenyl-dithio-1,1',2-trisnorsqualene (covalently modifies C435) [Milla 2002]; effect of thiol-modifying inhibitors on mutant enzymes [Milla 2002]; squalene-maleimide (time-dependent inhibitor) [Milla 2002]; (5-hydroxycarvacryl)trimethylammonium chloride 1-piperidine carboxylate (i.e. AMO 1618, competitive inhibition) [Ochs 1990]; azasqualene (inhibition at 0.001 mM) [Ochs 1990]; Cu2+ (slight inhibition at 1 mM) [Ochs 1990]; dodecyldimethylamine N-oxide (competitive inhibition) [Ochs 1990]; dodecyltrimethylammonium bromide (competitive inhibition, 50% inhibition at 0.0001 mM) [Ochs 1990]; farnesol (inhibition at 0.1 mM) [Ochs 1990]; Fe2+ (slight inhibition at 1 mM) [Ochs 1990]; inhibition by n-alkyldimethylammoniumhalides with alkyl chain lengths between 12 and 18 C atoms, inhibition increases with decreasing chain length [Ochs 1990]; sodium dodecylsulfate (strong inhibition) [Ochs 1990]; sodium taurodeoxycholate (under 0.15% and above 0.25%) [Ochs 1990]; Zn2+ (slight inhibition at 5 mM) [Ochs 1990]; (5-hydroxycarvacryl)trimethylammonium chloride 1-piperidine carboxylate (99% inhibition at 1 mM) [Seckler 1986]; diethyldicarbonate (92% inhibition at 5 mM) [Seckler 1986]; N-ethylmaleimide (65% inhibition at 5 mM, 20% inhibition at 1 mM) [Seckler 1986]; p-chloromercuribenzenesulfonic acid (96% inhibition at 1 mM) [Seckler 1986]; sulfur-containing analogues of 2,3-oxidosqualene inhibit enzyme activity, 50% inhibition at concentrations in the nanomolar range [Zheng 1998]; 3-(10'-(allylmethylamino)decanoyl)chroman-2,4-dione (IC50 100 microMol) [Cravotto 2004]; 7-(10'-(dimethylamino-N-decyloxy))chromen-2-one (IC50 5 microMol) [Cravotto 2004]; 7-(10-(allylmethylamino)-decyloxy)chromen-2-one (IC50 2 microMol) [Cravotto 2004]; 7-(4'-(N,N,N'-trimethylethylendiamino)-but-2-ynyloxy)chromen-2-one (not active at 100 microMol) [Cravotto 2004]; 7-(4'-(N-diethylamino)-but-2-ynyloxy)chromen-2-one (IC50 5 microMol) [Cravotto 2004]; 7-(4'-(N-pyrrolidyn)-but-2-ynyloxy)chromen-2-one (IC50 5 microMol) [Cravotto 2004]; 7-(4-allylmethylamino-but-2-ynyloxy)chromen-2-one (IC50 0.75 microMol) [Cravotto 2004]; 7-(6'-(benzylamino-hexyloxy))chromen-2-one (IC50 8 microMol) [Cravotto 2004]
Inhibitors (-) in Alicyclobacillus acidocaldarius: 7-(6-(allylmethylamino)-hexyloxy)chromen-2-one (IC50 4-5 microMol) [Cravotto 2004]; 7-(8'-(dimethylamino-N-octyloxy))chromen-2-one (IC50 5-7 microMol) [Cravotto 2004]; 7-(morpholinyl-N-hexyloxy)chromen-2-one (IC50 6 microMol) [Cravotto 2004]; 7-(morpholinyl-N-octyloxy)chromen-2-one (IC50 7 microMol) [Cravotto 2004]; 7-(piperidinyl-N-hexyloxy)chromen-2-one (IC50 8 microMol) [Cravotto 2004]; Ro 48-8071 (IC50 0.35 microMol) [Cravotto 2004]; (4-(2-[(allyl-cyclopropyl-amino)-methyl]-cyclopropylmethoxy)-phenyl)-(4-bromo-phenyl)-methanone (IC50 59 nM) [Lenhart 2003]; (4-bromo-phenyl)-(4-(2-[(cyclopropyl-methyl-amino)-methyl]-cyclopropylmethoxy)-2-fluoro-phenyl)-methanone (IC50 50 nM) [Lenhart 2003]; (4-bromo-phenyl)-(4-(2-[(cyclopropyl-methyl-amino)-methyl]-cyclopropylmethoxy)-phenyl)-methanone (IC50 62 nM) [Lenhart 2003]; (4-bromo-phenyl)-(4-[4-(cyclopropyl-methyl-amino)-but-2-enyloxy]-phenyl)-methanone (IC50 18 nM) [Lenhart 2003]; (4-bromo-phenyl)-(4-[6-(cyclopropyl-methyl-amino)-hexyloxy]-2-fluoro-phenyl)-methanone (IC50 38 nM) [Lenhart 2003]; (4-chloro-phenyl)-(4-[4-(4,5-dihydro-oxazol-2-yl)-benzylidene]-piperidin-1-yl)-methanone (IC50 2800 nM) [Lenhart 2003]; (4-[6-(allyl-methyl-amino)-hexyloxy]-2-fluoro-phenyl)-(4-bromo-phenyl)-methanone (IC50 60 nM) [Lenhart 2003]; (4-[6-(allyl-methyl-amino)-hexyloxy]-phenyl)-(4-bromo-phenyl)-methanone (IC50 96 nM) [Lenhart 2003]; 1-(4-(4-[(4-chloro-phenoxycarbonyl)-methyl-amino]-cyclohexyl)-benzyl)-1-hydroxy-piperidinium (IC50 123 nM) [Lenhart 2003]; 4'-[4-(allyl-methyl-amino)-but-2-enyloxy]-biphenyl-4-yl-(4-bromo-phenyl)-methanone (IC50 29 nM) [Lenhart 2003]; 4-[4-(allyl-methyl-amino)-but-2-enyloxy]-phenyl-(4-bromo-phenyl)-methanone (IC50 40 nM) [Lenhart 2003]; 4-[6-(allyl-methyl-amino)-hexyloxy]-piperidin-1-yl-(4-fluoro-phenyl)-methanone (IC50 1200 nM) [Lenhart 2003]; 4-[6-(cyclopropyl-methyl-amino)-hexyloxy]-piperidin-1-yl-(4-fluoro-phenyl)-methanone (IC50 760 nM) [Lenhart 2003]; allyl-(4-[3-(4-bromo-phenyl)-5-fluoro-1-methyl-1H-indazol-6-yloxy]-but-2-enyl)-methyl-amine (IC50 281 nM; IC50 332 nM) [Lenhart 2003]; allyl-(4-[3-(4-bromo-phenyl)-benzofuran-6-yloxy]-but-2-enyl)-methyl-amine (IC50 23 nM) [Lenhart 2003]; allyl-(4-[3-(4-bromo-phenyl)-benzo[b]thiophen-6-yloxy]-butyl)-methyl-amine (IC50 75 nM) [Lenhart 2003]; allyl-(4-[3-(4-bromo-phenyl)-benzo[d]isoxazol-6-yloxy]-but-2-enyl)-amine (IC50 49 nM) [Lenhart 2003]; allyl-(4-[4-(6-bromo-benzo[d]isothiazol-3-yl)-phenoxy]-but-2-enyl)-methyl-amine (IC50 130 nM) [Lenhart 2003]
Inhibitors (-) in Alicyclobacillus acidocaldarius: allyl-(6-[1-(4-bromo-phenyl)-isoquinolin-6-yloxy]-hexyl)-methyl-amine (IC50 186 nM) [Lenhart 2003]; allyl-(6-[3-(4-bromo-phenyl)-1-methyl-1H-indazol-6-yloxy]-hexyl)-methyl-amine (IC50 289 nM) [Lenhart 2003]; allyl-(6-[3-(4-bromo-phenyl)-1H-indazol-6-yloxy]-hexyl)-methyl-amine (IC50 180 nM) [Lenhart 2003]; allyl-(6-[3-(4-bromo-phenyl)-benzofuran-6-yloxy]-hexyl)-methyl-amine (IC50 80 nM) [Lenhart 2003]; allyl-(6-[3-(4-bromo-phenyl)-benzo[d]isothiazol-6-yloxy]-hexyl)-methyl-amine (IC50 306 nM) [Lenhart 2003]; allyl-(6-[3-(4-bromo-phenyl)-benzo[d]isoxazol-6-yloxy]-hexyl)-methyl-amine (IC50 75 nM) [Lenhart 2003]; allyl-(6-[4-(4-bromo-phenyl)-1H-benzo[d][1,2]oxazin-7-yloxy]-hexyl)-methyl-amine (IC50 172 nM) [Lenhart 2003]; allyl-(6-[4-(6-bromo-benzo[d]isothiazol-3-yl)-phenoxy]-hexyl)-methyl-amine (IC50 141 nM) [Lenhart 2003]; methyl-[4-(4-piperidin-1-ylmethyl-phenyl)-cyclohexyl]-carbamic acid 4-chloro-phenyl ester (IC50 406 nM) [Lenhart 2003]; inhibitors designed as cholesterol-lowering agents, for 11 inhibitors the structures of the enzyme-inhibitor complexes were determined by X-ray crystallography [Lenhart 2003]; (18E)-29-methylidenehexanor-2,3-oxidosqualene (IC50 0.2 microMol, pH 6.0, 55°C) [Rocco 2003]; (1E,3E,7E,11E)-15,16-epoxy-8,12,16-trimethyl-1-methylthio-1,3,7,11-heptadecatetraene (IC50 1 microMol, pH 6.0, 55°C) [Rocco 2003]; (1E,3E,7E,11E,15E)-19,20-epoxy-7,12,16,20-tetramethyl-1-methylthio-1,3,7,11,15-heneicosapentaene (IC50 1.4 microMol, pH 6.0, 55°C, not time-dependency up to 10fold higher concentration than IC50) [Rocco 2003]; (1Z,3E,7E,11E)-15,16-epoxy-8,12,16-trimethyl-1-methylthio-1,3,7,11-heptadecatetraene (IC50 4 microMol, pH 6.0, 55°C) [Rocco 2003]; (1Z,3E,7E,11E,15E)-19,20-epoxy-7,12,16,20-tetramethyl-1-methylthio-1,3,7,11,15-heneicosapentaene (IC50 1.8 microMol, pH 6.0, 55°C, not time-dependency up to 10fold higher concentration than IC50) [Rocco 2003]; (3E,7E,11E)-15,16-epoxy-8,12,16-trimethyl-1-phenylthio-1,3,7,11-heptadecatetraene (IC50 2.2 microMol, pH 6.0, 55°C) [Rocco 2003]; (5E,9E)-13,14-epoxy-6,10,14-trimethyl-1-phenylthio-1,5,9-pentadecatriene (IC50 7 microMol, pH 6.0, 55°C) [Rocco 2003]; (5E,9E,13E)-17,18-epoxy-5,10,14,18-tetramethyl-1-phenylthio-1,5,9,13-nonadecatetraene (IC50 3 microMol, pH 6.0, 55°C) [Rocco 2003]; N-dodecyliodoacetamide (IC50 wild-type >200 microMol, quintuple mutant >200 microMol, sextuple mutant >200 microMol, pH 6.0, 50°C) [Ceruti 2005]; N-squalenyliodoacetamide (IC50 wild-type >200 microMol, quintuple mutant >200 microMol, sextuple mutant 50 microMol, pH 6.0, 50°C) [Ceruti 2005]
Inhibitors (-) in Alicyclobacillus acidocaldarius: 6-[[3-(4-bromophenyl)-1,2-benzisoxazol-6-yl]oxy]-N-methyl-N-prop-2-en-1-ylhexan-1-amine [Schwab 2008]; 6-[[3-(4-bromophenyl)-1-benzofuran-6-yl]oxy]-N-methyl-N-prop-2-en-1-ylhexan-1-amine [Schwab 2008]; 6-[[3-(4-bromophenyl)-1-methyl-1H-indol-6-yl]oxy]-N-methyl-N-prop-2-en-1-ylhexan-1-amine [Schwab 2008]; 6-[[3-(4-bromophenyl)-1H-indazol-6-yl]oxy]-N-methyl-N-prop-2-en-1-ylhexan-1-amine [Schwab 2008]; (2E)-4-[4-(6-bromo-1,2-benzisothiazol-3-yl)phenoxy]-N-methyl-N-prop-2-en-1-ylbut-2-en-1-aminium [Ermondi 2008]; (2E)-4-[4-[(4-bromophenyl)carbonyl]phenoxy]-N-methyl-N-prop-2-en-1-ylbut-2-en-1-aminium [Ermondi 2008]; (2E)-4-[[3-(4-bromophenyl)-1,2-benzisoxazol-6-yl]oxy]-N-methyl-N-prop-2-en-1-ylbut-2-en-1-aminium [Ermondi 2008]; (2E)-4-[[3-(4-bromophenyl)-1-benzofuran-6-yl]oxy]-N-methyl-N-prop-2-en-1-ylbut-2-en-1-aminium [Ermondi 2008]; (2E)-4-[[3-(4-bromophenyl)-1-benzothiophen-6-yl]oxy]-N-methyl-N-prop-2-en-1-ylbut-2-en-1-aminium [Ermondi 2008]; 1-[(4-chlorophenyl)carbonyl]-4-[[4-(4,5-dihydro-1,3-oxazol-2-yl)phenyl]methylidene]piperidine [Ermondi 2008]; 1-[4-(trans-4-[[(4-chlorophenoxy)carbonyl](methyl)amino]cyclohexyl)benzyl]piperidinium [Ermondi 2008]; 4-chlorophenyl methyl(trans-4-[4-[(1-oxidopiperidin-1-yl)methyl]phenyl]cyclohexyl)carbamate [Ermondi 2008]; 6-([1-[(4-fluorophenyl)carbonyl]piperidin-4-yl]oxy)-N-methyl-N-prop-2-en-1-ylhexan-1-aminium [Ermondi 2008]; 6-[(1,3-dimethyl-1H-indazol-5-yl)oxy]-N-methyl-N-prop-2-en-1-ylhexan-1-aminium [Ermondi 2008]; 6-[4-(6-bromo-1,2-benzisothiazol-3-yl)phenoxy]-N-methyl-N-prop-2-en-1-ylhexan-1-aminium [Ermondi 2008]; 6-[4-[(4-bromophenyl)carbonyl]-3-fluorophenoxy]-N-methyl-N-prop-2-en-1-ylhexan-1-aminium [Ermondi 2008]; 6-[4-[(4-bromophenyl)carbonyl]phenoxy]-N-(3-hydroxypropyl)-N-methylhexan-1-aminium [Ermondi 2008]; 6-[4-[(4-bromophenyl)carbonyl]phenoxy]-N-methyl-N-prop-2-en-1-ylhexan-1-aminium [Ermondi 2008]; 6-[[1-(4-bromophenyl)isoquinolin-6-yl]oxy]-N-methyl-N-prop-2-en-1-ylhexan-1-aminium [Ermondi 2008]; 6-[[3-(4-bromophenyl)-1,2-benzisothiazol-5-yl]oxy]-N-methyl-N-prop-2-en-1-ylhexan-1-aminium [Ermondi 2008]; 6-[[3-(4-bromophenyl)-1,2-benzisoxazol-6-yl]oxy]-N-methyl-N-prop-2-en-1-ylhexan-1-aminium [Ermondi 2008]; 6-[[3-(4-bromophenyl)-1-benzofuran-6-yl]oxy]-N-methyl-N-prop-2-en-1-ylhexan-1-aminium [Ermondi 2008]; 6-[[3-(4-bromophenyl)-1H-indazol-6-yl]oxy]-N-methyl-N-prop-2-en-1-ylhexan-1-aminium [Ermondi 2008]; 6-[[4-(4-bromophenyl)-1H-2,3-benzoxazin-7-yl]oxy]-N-methyl-N-prop-2-en-1-ylhexan-1-aminium [Ermondi 2008]
Inhibitors (-) in Alicyclobacillus acidocaldarius: N-(6-[4-[(4-bromophenyl)carbonyl]-3-fluorophenoxy]hexyl)-N-methylcyclopropanaminium [Ermondi 2008]; N-([4'-[(4-bromophenyl)carbonyl]biphenyl-4-yl]methyl)-N-methylprop-2-en-1-aminium [Ermondi 2008]; N-[(2E)-4-[4-[(4-bromophenyl)carbonyl]phenoxy]but-2-en-1-yl]-N-methylcyclopropanaminium [Ermondi 2008]; N-[6-([1-[(4-fluorophenyl)carbonyl]piperidin-4-yl]oxy)hexyl]-N-methylcyclopropanaminium [Ermondi 2008]; N-[[(1S,2S)-2-([4-[(4-bromophenyl)carbonyl]-3-fluorophenoxy]methyl)cyclopropyl]methyl]-N-methylcyclopropanaminium [Ermondi 2008]; N-[[(1S,2S)-2-([4-[(4-bromophenyl)carbonyl]phenoxy]methyl)cyclopropyl]methyl]-N-methylcyclopropanaminium [Ermondi 2008]; N-[[(1S,2S)-2-([4-[(4-bromophenyl)carbonyl]phenoxy]methyl)cyclopropyl]methyl]-N-prop-2-en-1-ylcyclopropanaminium [Ermondi 2008]
Ki in Alicyclobacillus acidocaldarius: Ki for sulfur-substituted oxidosqualene analogues [Hoshino 2002, Zheng 1998]; 0.00014 mM for dodecyldimethylamine N-oxide [Ochs 1990]; 0.00032 mM for dodecyltrimethylammonium bromide [Ochs 1990]; 0.00054 mM for (5-hydroxycarvacryl)trimethylammonium chloride 1-piperidine carboxylate [Ochs 1990]

References:
[Ceruti 2001] Ceruti, M.; Balliano, G.; Rocco, F.; Milla, P.; Arpicco, S.; Cattel, L.; Viola, F. Vinyl sulfide derivatives of truncated oxidosqualene as selective inhibitors of oxidosqualene and squalene-hopene cyclases (2001), Lipids, 36, 629-636.
[Dang 2000] Dang, T.; Prestwich, G.D. Site-directed mutagenesis of squalene-hopene cyclase: altered substrate specificity and product distribution (2000), Chem. Biol., 7, 643-649.
[Feil 1996] Feil, C.; Suessmuth, R.; Jung, G.; Poralla, K. Site-directed mutagenesis of putative active-site residues in squalene-hopene cyclase (1996), Eur. J. Biochem., 242, 51-55.
[Full 2001] Full, C. Bicyclic triterpenes as new main products of squalene-hopene cyclase by mutation at conserved tyrosine residues (2001), FEBS Lett., 509, 361-364.
[Full 2000] Full, C.; Poralla, K. Conserved Tyr residues determine functions of Alicyclobacillus acidocaldarius squalene-hopene cyclase (2000), FEMS Microbiol. Lett., 183, 221-224.
[Hoshino 2000] Hoshino, T.; Kouda, M.; Abe, T.; Sato, T. Functional analysis of Phe605, a conserved aromatic amino acid in squalene-hopene cyclases (2000), Chem. Commun. (Camb.), 2000, 1485-1486.
[Hoshino 2002] Hoshino, T.; Sato, T. Squalene-hopene cyclase: catalytic mechanism and substrate recognition (2002), Chem. Commun. (Camb.), 2000, 291-301.
[Milla 2002] Milla, P.; Lenhart, A.; Grosa, G.; Viola, F.; Weihofen, W.A.; Schulz, G.E.; Balliano, G. Thiol-modifying inhibitors for understanding squalene cyclase function (2002), Eur. J. Biochem., 269, 2108-2116.
[Ochs 1990] Ochs, D.; Tappe, C.H.; Gaertner, P.; Kellner, R.; Poralla, K. Properties of purified squalene-hopene cyclase from Bacillus acidocaldarius (1990), Eur. J. Biochem., 194, 75-80.
[Sato 1999a] Sato, T.; Hoshino, T. Functional analysis of the DXDDTA motif in squalene-hopene cyclase by site-directed mutagenesis experiments: initiation site of the polycyclization reaction and stabilization site of the carbocation intermediate of the initially cyclized A-ring (1999), Biosci. Biotechnol. Biochem., 63, 2189-2198.
[Sato 1999b] Sato, T.; Hoshino, T. Kinetic studies on the function of all the conserved tryptophans involved inside and outside the QW motifs of squalene-hopene cyclase: stabilizing effect of the protein structure against thermal denaturation (1999), Biosci. Biotechnol. Biochem., 63, 1171-1180.
[Sato 2002] Sato, T.; Sasahara, S.; Yamakami, T.; Hoshino, T. Functional analyses of Tyr420 and Leu607 of Alicyclobacillus acidocaldarius squalene-hopene cyclase. Neoachillapentaene, a novel triterpene with the 1,5,6-trimethylcyclohexene moiety produced through folding of the constrained boat structure (2002), Biosci. Biotechnol. Biochem., 66, 1660-1670.
[Seckler 1986] Seckler, B.; Poralla, K. Characterization and partial purification of squalene-hopene cyclase from Bacillus acidocaldarius (1986), Biochim. Biophys. Acta, 881, 356-363.
[Wendt 1999] Wendt, K.U.; Lenhart, A.; Schulz, G.E. The structure of the membrane protein squalene-hopene cyclase at 2.0.ANG. resolution (1999), J. Mol. Biol., 286, 175-187.
[Zheng 1998] Zheng, Y.F.; Abe, I.; Prestwich, G.D. Inhibition kinetics and affinity labeling of bacterial squalene:hopene cyclase by thia-substituted analogs of 2,3-oxidosqualene (1998), Biochemistry, 37, 5981-5987.
[Sato 2004] Sato, T.; Kouda, M.; Hoshino, T. Site-directed mutagenesis experiments on the putative deprotonation site of squalene-hopene cyclase from Alicyclobacillus acidocaldarius (2004), Biosci. Biotechnol. Biochem., 68, 728-738.
[Reinert 2004] Reinert, D.J.; Balliano, G.; Schulz, G.E. Conversion of squalene to the pentacarbocyclic hopene (2004), Chem. Biol., 11, 121-126.
[Cravotto 2004] Cravotto, G.; Balliano, G.; Tagliapietra, S.; Palmisano, G.; Penoni, A. Umbelliferone aminoalkyl derivatives, a new class of squalene-hopene cyclase inhibitors (2004), Eur. J. Med. Chem., 39, 917-924.
[Lenhart 2003] Lenhart, A.; Reinert, D.J.; Aebi, J.D.; Dehmlow, H.; Morand, O.H.; Schulz, G.E. Binding structures and potencies of oxidosqualene cyclase inhibitors with the homologous squalene-hopene cyclase (2003), J. Med. Chem., 46, 2083-2092.
[Rocco 2003] Rocco, F.; Bosso, S.O.; Viola, F.; Milla, P.; Roma, G.; Grossi, G.; Ceruti, M. Conjugated methyl sulfide and phenyl sulfide derivatives of oxidosqualene as inhibitors of oxidosqualene and squalene-hopene cyclases (2003), Lipids, 38, 201-207.
[Ceruti 2005] Ceruti, M.; Balliano, G.; Rocco, F.; Lenhart, A.; Schulz, G.E.; Castelli, F.; Milla, P. Synthesis and biological activity of new iodoacetamide derivatives on mutants of squalene-hopene cyclase (2005), Lipids, 40, 729-735.
[Nakano 2004] Nakano, S.; Ohashi, S.; Hoshino, T. Squalene-hopene cyclase: insight into the role of the methyl group on the squalene backbone upon the polycyclization cascade. Enzymatic cyclization products of squalene analogs lacking a 26-methyl group and possessing a methyl group at C7 or C11 (2004), Org. Biomol. Chem., 2, 2012-2022.
[Tanaka 2005] Tanaka, H.; Noguchi, H.; Abe, I. Enzymatic formation of indole-containing unnatural cyclic polyprenoids by bacterial squalene:hopene cyclase (2005), Org. Lett., 7, 5873-5876.
[Morikubo 2006] Morikubo, N.; Fukuda, Y.; Ohtake, K.; Shinya, N.; Kiga, D.; Sakamoto, K.; Asanuma, M.; Hirota, H.; Yokoyama, S.; Hoshino, T. Cation-pi interaction in the polyolefin cyclization cascade uncovered by incorporating unnatural amino acids into the catalytic sites of squalene cyclase (2006), J. Am. Chem. Soc., 128, 13184-13194.
[Tanaka 2006] Tanaka, H.; Noma, H.; Noguchi, H.; Abe, I. Enzymatic formation of pyrrole-containing novel cyclic polyprenoids by bacterial squalene:hopene cyclase (2006), Tetrahedron Lett., 47, 3085-3089.
[Schwab 2008] Schwab, F.; van Gunsteren, W.F.; Zagrovic, B. Computational study of the mechanism and the relative free energies of binding of anticholesteremic inhibitors to squalene-hopene cyclase (2008), Biochemistry, 47, 2945-2951.
[Hoshino 2009] Hoshino, T.; Kumai, Y.; Sato, T. Reviewing the polyolefin cyclization reaction of the C(35) polyprene catalyzed by squalene-hopene cyclase (2009), Chemistry, 15, 2091-2100.
[Ermondi 2008] Ermondi, G.; Caron, G. GRIND-based 3D-QSAR to predict inhibitory activity for similar enzymes, OSC and SHC (2008), Eur. J. Med. Chem., 43, 1462-1468.
[Cheng 2009] Cheng, J.; Hoshino, T. Cyclization cascade of the C33-bisnorheptaprenoid catalyzed by recombinant squalene cyclase (2009), Org. Biomol. Chem., 7, 1689-1699.
[Siedenburg 2011] Siedenburg, G.; Jendrossek, D. Squalene-hopene cyclases (2011), Appl. Environ. Microbiol., 77, 3905-3915.
[Siedenburg 2013] Siedenburg, G.; Breuer, M.; Jendrossek, D. Prokaryotic squalene-hopene cyclases can be converted to citronellal cyclases by single amino acid exchange (2013), Appl. Microbiol. Biotechnol., 97, 1571-1580.
[Seitz 2013] Seitz, M.; Syren, P.; Steiner, L.; Klebensberger, J.; Nestl, B.; Hauer, B. Synthesis of heterocyclic terpenoids by promiscuous squalene-hopene cyclases (2013), ChemBioChem, 14, 436-439.
[Hammer 2013] Hammer, S.C.; Syren, P.O.; Seitz, M.; Nestl, B.M.; Hauer, B. Squalene hopene cyclases: highly promiscuous and evolvable catalysts for stereoselective CC and CX bond formation (2013), Curr. Opin. Chem. Biol., 17, 293-300.
[Yonemura 2012] Yonemura, Y.; Ohyama, T.; Hoshino, T. Chemo-enzymatic syntheses of drimane-type sesquiterpenes and the fundamental core of hongoquercin meroterpenoid by recombinant squalene-hopene cyclase (2012), Org. Biomol. Chem., 10, 440-446.
[Bastian 2017] Bastian, S.; Hammer, S.; Kreί, N.; Nestl, B.; Hauer, B. Selectivity in the cyclization of citronellal introduced by squalene hopene cyclase variants (2017), ChemCatChem, 9, 4364-4368 .
[Kaneko 2018] Kaneko, I.; Terasawa, Y.; Hoshino, T. Squalene-hopene cyclase mechanistic insights into the polycyclization cascades of squalene analogs bearing ethyl and hydroxymethyl groups at the C-2 and C-23 positions (2018), Chemistry, 24, 11139-11157 .
[Steudle 2015] Steudle, A.K.; Nestl, B.M.; Hauer, B.; Stubenrauch, C. Activity of squalene-hopene cyclases in bicontinuous microemulsions (2015), Colloids Surf. B Biointerfaces, 135, 735-741 .
[Takahashi 2018] Takahashi, K.; Sasaki, Y.; Hoshino, T. Squalene-hopene cyclase on the polycyclization reactions of squalene analogues bearing ethyl groups at positions C-6, C-10, C-15, and C-19 (2018), Eur. J. Org. Chem., 2018, 1477-1490 .
[Hammer 2015] Hammer, S.C.; Marjanovic, A.; Dominicus, J.M.; Nestl, B.M.; Hauer, B. Squalene hopene cyclases are protonases for stereoselective Bronsted acid catalysis (2015), Nat. Chem. Biol., 11, 121-126 .
[Cheng 2016] Cheng, J.; Nakano, C.; Shi, G.L.; Hoshino, T. Further insight into polycyclization cascades of acyclic geranylfarnesol and its acetate by squalene-hopene cyclase from Alicyclobacillus acidocaldarius (2016), Nat. Prod. Commun., 11, 163-167 .